TPN1 (SGD:S000003154)
Organism: Saccharomyces cerevisiae S288C
Type: Gene Ontology causal activity model

Annotated activities:
- TPN1 acts in vitamin transport [PMID 12649274]
- TPN1 has vitamin transmembrane transporter activity [PMID 12649274]
Other statements:
- TPN1 (located in fungal-type vacuole) [PMID 26928762]
- TPN1 (located in plasma membrane) [PMID 12649274]